Pathway figure: Putative function of a Glutathione-S-transferase in the formation of PEN2 pathway end products
Paper: Glutathione Transferase U13 Functions in Pathogen-Triggered Glucosinolate Metabolism. Mariola Piślewska-Bednarek, et al. Plant Physiol. 2018 Jan;176(1):538-551. PMC5761798, F1

Caption: Putative function of a Glutathione-S-transferase in the formation of PEN2 pathway end products. Metabolic scheme summarizing proposed involvement of GSH in the formation of different products derived from indole glucosinolates (; ; ).
